Pathway figure: NEDD4 and NEDD4L: Ubiquitin Ligases Closely Related to Digestive Diseases
Paper: NEDD4 and NEDD4L: Ubiquitin Ligases Closely Related to Digestive Diseases. Jiafan Xu, et al. Biomolecules. 2024 May;14(5). PMC11117611, F5
Text mining of the figure suggests these Homo sapiens genes: NEDD4, NEDD4L, PTEN, LATS1, SPRY2, STAT3, MTOR

Caption: NDDD4/NDDD4L signaling pathway in hepatocellular carcinoma
